Organism: Homo sapiens
Assembly: Heteropentamer

Components:
- CHRNB4 processed chain (Neuronal acetylcholine receptor subunit beta-4, UniProt P30926-PRO_0000000389)
- CHRNA3 processed chain (Neuronal acetylcholine receptor subunit alpha-3, UniProt P32297-PRO_0000000346)
- CHRNA6 processed chain (Neuronal acetylcholine receptor subunit alpha-6, UniProt Q15825-PRO_0000000360)

Ligands: acetylcholine (CHEBI:15355); nicotine (CHEBI:18723)
Disease: Susceptibility to nicotine dependence [EFO:0003768]: Long term nicotine use can lead to neural adaptation either through post-translational upregulation of receptors at the plasma membrane, especially the high-affinity alpha4-beta2 type, or desensitisation or permanent inactivation affecting endogenous acetylcholine activation and pre-synaptic dopamine release.; Susceptibility to develop lung cancer [EFO:0001071]
Rhea reactions: RHEA:34963, RHEA:29463, RHEA:29671
ChEMBL targets: CHEMBL3137285
Evidence: biological system reconstruction evidence based on homology evidence used in manual assertion (ECO:0005610)
References: PMID 19481063, PMID 19126755, PMID 10353988, PMID 25460185, PMID 10385679

Complex: Neuronal nicotinic acetylcholine receptor complex, alpha3-alpha6-beta4
Complex Portal accession: CPX-213
Also called: neuronal nicotinic acetylcholine-gated receptor-channel complex; neuronal nicotinic cholinergic receptor complex; neuronal acetylcholine receptor; alpha3-alpha6-beta4; neuronal nicotinic acetylcholine-gated ion channel complex; neuronal nicotinic acetylcholine-gated cation channel complex; neuronal nicotinic acetylcholine-gated receptor complex; ionotropic acetylcholine receptor complex

A ligand-gated ion channel receptor complex that is sensitive to endogenous achetylcholine and exogenous nicotinic agents. Ligand binding causes a conformational change of the receptor resulting in the formation of a pore that is permeable to Na+ and/or Ca2+ (inward) and K+ (outward) thereby depolarising the neuron. Mediates fast, short-lived synaptic transmission of neurotransmitters. (Mainly found in chick retina). Upregulated by pro-inflammatory cytokines, like TNF-alpha.

Properties: Pentamer with uncertain stoichiometry. The alpha subunit always supplies the ‘plus’-side of the ligand binding interface and determines ligand affinity whilst any subunit can supply the ‘minus’-binding side which determines ligand selectivity. At least two ligand binding sides are present. Each subunit has four transmembrane domains and the transmembrane domains 2 line the channel influencing channel conductance and ion selectivity. Signal sequences guide cotranslational assembly in the ER membrane. Palmitoylation of cysteine residues during assembly influence cell-specific expression on the plasma membrane. N-linked, NH2-terminal glycosylation is required for insertion into the plasma membrane. Phosphorylation of the cytoplasmic loop regulates assembly, expression and function. MW ~290 kD for pentamer.

Gene Ontology: nicotinic acetylcholine-gated receptor-channel complex (GO:0005892); acetylcholine binding (GO:0042166); acetylcholine-gated cation channel activity (GO:0022848); membrane depolarization (GO:0051899)